Pathway: phospholipid metabolism
Organism: Vibrio cholerae serotype O1 (strain ATCC 39541 / Classical Ogawa 395 / O395)

Class: Lipid metabolism

Member: Phosphate acyltransferase, gene plsX (VC0395_A1610), UniProt A5F6P0, EC 2.3.1.274
  a fatty acyl-[ACP] + phosphate = an acyl phosphate + holo-[ACP] [RHEA:42292]
  Location: Cytoplasm
  Evidence for the pathway: by sequence model
Member: Glycerol-3-phosphate acyltransferase, gene plsY (VC0395_A0051), UniProt A5F9D1, EC 2.3.1.275
  an acyl phosphate + sn-glycerol 3-phosphate = a 1-acyl-sn-glycero-3-phosphate + phosphate [RHEA:34075]
  Location: Cell inner membrane; Multi-pass membrane protein
  Function: Catalyzes the transfer of an acyl group from acyl-phosphate (acyl-PO(4)) to glycerol-3-phosphate (G3P) to form lysophosphatidic acid (LPA). This enzyme utilizes acyl-phosphate as fatty acyl donor, but not acyl-CoA or acyl-ACP.
  Evidence for the pathway: by sequence model
